MNXR182072: quinone reductase

Reaction: NADH + ubiquinone-2 = 6-decylubiquinol + NAD(+)
Not balanced or not checked.
Compounds:
- NADH (MNXM10; chebi:57945), C21H27N7O14P2, charge -2, SMILES NC(=O)C1=CN([C@@H]2O[C@H](COP(=O)([O-])OP(=O)([O-])OC[C@H]3O[C@@H](N4C=NC5=C4N=CN=C5N)[C@H](O)[C@@H]3O)[C@@H](O)[C@H]2O)C=CC1
- ubiquinone-2 (MNXM723089; chebi:46372), C19H26O4, charge 0, SMILES COC1=C(OC)C(=O)C(C/C=C(\C)CCC=C(C)C)=C(C)C1=O
- 6-decylubiquinol (MNXM4413; chebi:52021), C19H32O4, charge 0, SMILES CCCCCCCCCCC1=C(C)C(O)=C(OC)C(OC)=C1O
- NAD(+) (MNXM8; chebi:57540), C21H26N7O14P2, charge -1, SMILES NC(=O)C1=CC=C[N+]([C@@H]2O[C@H](COP(=O)([O-])OP(=O)([O-])OC[C@H]3O[C@@H](N4C=NC5=C4N=CN=C5N)[C@H](O)[C@@H]3O)[C@@H](O)[C@H]2O)=C1
EC numbers: 1.6.5.2 (NAD(P)H dehydrogenase (quinone))

The same reaction in each source database:
- ModelSEED rxn36833 (quinone reductase; DT-diaphorase; NAD(P)H dehydrogenase; NAD(P)H dehydrogenase (quinone); NAD(P)H menadione reductase; NAD(P)H-quinone dehydrogenase; NAD(P)H-quinone oxidoreductase; NAD(P)H2 dehydrogenase (quinone); NAD(P)H: (quinone-acceptor)oxidoreductase; NAD(P)H: menadione oxidoreductase; NAD(P)H:(quinone-acceptor) oxidoreductase; NAD(P)H:quinone oxidoreductase; NADH-menadione reductase; NQO1; NQOR-RXN.c.metaexp.CPD-7249_NAD_NADH_UBIQUINONE-2; QR1; dehydrogenase, reduced nicotinamide adenine dinucleotide (phosphate, quinone); diaphorase; flavoprotein NAD(P)H-quinone reductase; menadione oxidoreductase; menadione reductase; naphthoquinone reductase; p-benzoquinone reductase; phylloquinone reductase; reduced NAD(P)H dehydrogenase; reduced nicotinamide-adenine dinucleotide (phosphate) dehydrogenase; viologen accepting pyridine nucleotide oxidoreductase; vitamin K reductase; vitamin-K reductase): NADH + 5 H+ + ubiquinone-2 = NAD + Decylubiquinol
- ModelSEED rxn36911 (quinone reductase; DT-diaphorase; NAD(P)H dehydrogenase; NAD(P)H dehydrogenase (quinone); NAD(P)H menadione reductase; NAD(P)H-quinone dehydrogenase; NAD(P)H-quinone oxidoreductase; NAD(P)H2 dehydrogenase (quinone); NAD(P)H: (quinone-acceptor)oxidoreductase; NAD(P)H: menadione oxidoreductase; NAD(P)H:(quinone-acceptor) oxidoreductase; NAD(P)H:quinone oxidoreductase; NADH-menadione reductase; NQO1; NQOR-RXN.d.metaexp.CPD-7249_NAD_NADH_UBIQUINONE-2; QR1; dehydrogenase, reduced nicotinamide adenine dinucleotide (phosphate, quinone); diaphorase; flavoprotein NAD(P)H-quinone reductase; menadione oxidoreductase; menadione reductase; naphthoquinone reductase; p-benzoquinone reductase; phylloquinone reductase; reduced NAD(P)H dehydrogenase; reduced nicotinamide-adenine dinucleotide (phosphate) dehydrogenase; viologen accepting pyridine nucleotide oxidoreductase; vitamin K reductase; vitamin-K reductase): NADH + 5 H+ + ubiquinone-2 = NAD + Decylubiquinol
